Pathway figure: The map of metabolic pathways under the symbiotic and/or free-living conditions
Paper: Disclosure of the differences of Mesorhizobium loti under the free-living and symbiotic conditions by comparative proteome analysis without bacteroid isolation. Yohei Tatsukami, et al. BMC Microbiol. 2013;13:180-180. PMC3750425, F4
Text mining of the figure suggests these Homo sapiens genes: PLXNA2, NIFK

Caption: The map of metabolic pathways under the symbiotic and/or free-living conditions. The map of metabolic pathways is shown: (a) nitrogen fixation, (b) ubiquinone biosynthesis, (c) amino sugar metabolism, (d) peptidoglycan biosynthesis. Box symbols indicate the same things as in Figure . Daggers (†) indicate the reactions that have universally existed but have not been proposed in M. loti by KEGG pathway analysis. Asterisks indicate the focused enzymes discussed in the “Results and discussion” section. Abbreviations are as follows: GlcN, Glucosamine; GlcNAc, N-acetyl-D-glucosamine; MurNAc, N-acetylmuramic acid.
